Automatic matches of the figure's words to Homo sapiens gene names (unchecked): ATM, ATR

Caption: A simplified model of some of the components of p53 signalling. Under normal conditions, the p53 pathway operates on 'standby' mode. Activation occurs in response to a variety of cellular stresses such as DNA damage and expression of activated oncogenes. See [] for a more detailed description of the pathways activated by specific stresses. Post-translational modifications (such as phosphorylation at the indicated serine residues) activate the protein for DNA binding and transactivation of downstream 'effector' genes that mediate the tumour suppressor actions of p53. The outcome of activation depends on the nature and magnitude of the stress, its transduction via specific upstream kinases, and the resultant programme of p53-dependent gene expression. Transcriptional coactivators such as apoptosis stimulating protein of p53 and BRCA1 (not shown) may further 'fine tune' the response and, in some cases, preferentially promote specific cellular responses such as apoptosis. Many of the components of this signalling pathway are targets for genetic and/or epigenetic changes in breast cancer as described in the text. Not shown is the induction of MDM2, which acts as a negative feedback regulator of the pathway by promoting the degradation of p53. Because of space limitations, other important constituents of the pathway have had to be omitted.
Paper: The p53 pathway in breast cancer. Milena Gasco, et al. Breast Cancer Res. 2002;4(2):70-76. PMC138723, F1
Pathway figure: Simplified model of some of the components of p53 signalling
